1-deoxy-D-xylulose 5-phosphate biosynthesis in Shewanella piezotolerans (strain WP3 / JCM 13877)

Class: Metabolic intermediate biosynthesis

Sub-pathway: 1-deoxy-D-xylulose 5-phosphate from D-glyceraldehyde 3-phosphate and pyruvate
Step 1 of 1: 1-deoxy-D-xylulose-5-phosphate synthase, gene dxs (swp_3619), UniProt B8CS19, EC 2.2.1.7
  D-glyceraldehyde 3-phosphate + pyruvate + H(+) = 1-deoxy-D-xylulose 5-phosphate + CO2 [RHEA:12605]
  Cofactors: Mg(2+), thiamine diphosphate
  Evidence for the pathway: by sequence model
